type III secretion protein C
KEGG ortholog K03219
Symbol: yscC, sctC, ssaC

[Pathways]
* Bacterial secretion system (map03070)

[Modules]
* EHEC/EPEC pathogenicity signature, T3SS and effectors (M00542)

[Functional classification]
* KEGG Orthology (KO) > Brite Hierarchies > Protein families: signaling and cellular processes > Secretion system
* Secretion system > Type III secretion system > Type III secretion core apparatus

[Genes in model organisms]
* Pseudomonas aeruginosa PAO1: pscC

[Cross-references]
* COG: COG1450
* TC: 3.A.6.1 1.B.22.3

[References]
* Michiels T et al. Analysis of virC, an operon involved in the secretion of Yop proteins by Yersinia enterocolitica. J Bacteriol 173:4994-5009 (1991) PMID:1860816
